HLCS: pathway-derived functional interactions
Reactome functional interaction network. Organism: Homo sapiens.

HLCS acts on [catalysis] ACACA, ACACB, MCCC1, MCCC2, PC, PCCA, PCCB.